Organism: Homo sapiens
EC: 4.2.1.11
Location: Cytoplasm
General function: Involved in magnesium ion binding
Specific function: Appears to have a function in striated muscle development and regeneration.
Domains: Enolase_C (PF00113), Enolase_N (PF03952)

Reactions
reaction R00658 (experimental data)

Pathways
glycolysis; Glycolysis / Gluconeogenesis (map00010); HIF-1 signaling pathway (map04066); RNA degradation (map03018)

Associated metabolites
Magnesium; Phosphoenolpyruvic acid (PMID 17139284, 17016423, 10592235); Water; 2-Phospho-D-glyceric acid; 3-Dehydroquinic acid

Gene Ontology
Biological process: glycolysis; aging; gluconeogenesis; response to drug; small molecule metabolic process; skeletal muscle tissue regeneration
Cellular component: cytosol; phosphopyruvate hydratase complex
Component: phosphopyruvate hydratase complex; protein complex; macromolecular complex
Function: magnesium ion binding; lyase activity; catalytic activity; binding; metal ion binding; cation binding; phosphopyruvate hydratase activity; ion binding; hydro-lyase activity; carbon-oxygen lyase activity
Molecular function: phosphopyruvate hydratase activity; magnesium ion binding
Process: metabolic process; glycolysis; glucose catabolic process; glucose metabolic process; hexose metabolic process; small molecule metabolic process; alcohol metabolic process; monosaccharide metabolic process

References
PMID 14702039, PMID 15489334, PMID 16625196, PMID 2587223, PMID 2336366, PMID 1840492, PMID 8513787, PMID 15188056, PMID 11506403

Protein: Beta-enolase (gene ENO3, UniProt P13929, HMDBP01085, locus 17pter-p11); also called 2-phospho-D-glycerate hydro-lyase, Enolase 3, MSE, Muscle-specific enolase, Skeletal muscle enolase